decamethonium
Rattus norvegicus, Comparative Toxicogenomics Database, MeSH C033019

Effects on cell and tissue processes:
- decamethonium results in increased negative regulation of neuromuscular synaptic transmission, in Diaphragm, Neuromuscular Junction (PMID 30682440)
